# TEF (TEF transcription factor, PAR bZIP family member)

Organism: Homo sapiens
Source: CollecTRI
Content: signed transcription factor to target gene interactions collected from curated and text-mined resources

Activated targets (2):
- ALB (albumin): ExTRI, TRRUST; PMID 8617210
- LMO2 (LIM domain only 2): GEREDB; PMID 12609830

Targets with no sign in the literature, counted as activated by default (14):
- HEXIM1 (HEXIM P-TEFb complex subunit 1): ExTRI; PMID 18757415
- BCL2 (BCL2 apoptosis regulator): ExTRI; PMID 21063407
- MYLK (myosin light chain kinase): ExTRI; PMID 14702338
- HSPA4 (heat shock protein family A (Hsp70) member 4): ExTRI; PMID 21078672
- MYH7 (myosin heavy chain 7): ExTRI; PMID 23852730
- CXCL8 (C-X-C motif chemokine ligand 8): ExTRI; PMID 20618343
- CAD (carbamoyl-phosphate synthetase 2, aspartate transcarbamylase, and dihydroorotase): ExTRI; PMID 12177005
- MYH11 (myosin heavy chain 11): ExTRI; PMID 14702338
- DBP (D-box binding PAR bZIP transcription factor): TRRUST; PMID 8617210
- PER2 (period circadian regulator 2): ExTRI; PMID 23496259
- TSHB (thyroid stimulating hormone subunit beta): ExTRI; PMID 21129971, 21129973
- NPPB (natriuretic peptide B): SIGNOR, TRRUST; PMID 15837525
- MYH13 (myosin heavy chain 13): ExTRI; PMID 9670917
- TNF (tumor necrosis factor): ExTRI; PMID 23496259
